BUD14 (SGD:S000000069)
Organism: Saccharomyces cerevisiae S288C
Type: Gene Ontology causal activity model

Annotated activities:
- BUD14 acts in regulation of DNA-templated transcription [mutant phenotype: PMID 15601868]
- BUD14 acts in regulation of protein localization [direct assay: PMID 19217430]
- BUD14 acts in regulation of cell shape (happens during single-celled organism vegetative growth phase) [genetic interaction: PMID 12477789]
- BUD14 acts in regulation of cytokinesis [genetic interaction: PMID 24828508]
- BUD14 acts causally upstream of or within mitotic spindle pole body organization [mutant phenotype: PMID 39296336]
- BUD14 acts in regulation of vesicle-mediated transport [mutant phenotype: PMID 24828508]
- BUD14 acts in negative regulation of actin filament polymerization [mutant phenotype: PMID 19217430]
- BUD14 acts in cytoskeleton organization [mutant phenotype: PMID 16107882]
- BUD14 acts in regulation of formin-nucleated actin cable assembly [genetic interaction: PMID 24828508]
- BUD14 has protein phosphatase regulator activity [mutant phenotype: PMID 16107882]
Other statements:
- BUD14 (located in cellular bud neck) [direct assay: PMID 11452010]
- BUD14 (located in cellular bud tip) [direct assay: PMID 11452010]
- BUD14 (located in cytoplasm) [high throughput direct assay: PMID 22842922]
- BUD14 (located in incipient cellular bud site) [direct assay: PMID 11452010]
- BUD14 (located in nucleus) [high throughput direct assay: PMID 22842922]
- BUD14 (part of Kelch-containing formin regulatory complex) [direct assay: PMID 24828508]